heptaprenyl diphosphate biosynthesis (MetaCyc pathway)

1 reaction in ModelSEED biochemistry, ordered through shared intermediates.

1. 4 Isopentenyldiphosphate + Farnesyldiphosphate => 4 PPi + all-trans-Heptaprenyl diphosphate
  (2E,6E)-farnesyl-diphosphate:isopentenyl-diphosphate farnesyltranstransferase (adding 4 isopentenyl units), rxn16108; EC 2.5.1.30

Classes: Polyprenyl Biosynthesis; Menaquinol Biosynthesis; Quinol and Quinone Biosynthesis; Cofactor, Prosthetic Group, Electron Carrier, and Vitamin Biosynthesis

Contained in: superpathway of menaquinol-7 biosynthesis